# Selenoamino acid metabolism (pae00450)

Organism: Pseudomonas aeruginosa PAO1
Source: PAMDB

## Proteins
5-methyltetrahydropteroyltriglutamate--homocysteine methyltransferase (metE, PA1927); Adenylyl-sulfate kinase (cysC, PA1393); Cysteine synthase A (cysK, PA2709); Cysteine synthase B (cysM, PA0932); Gamma-glutamyltranspeptidase (ggt, PA1338); L-seryl-tRNA(Sec) selenium transferase (selA, PA4808); Methionine synthase (metH, PA1843); Methionyl-tRNA synthetase (metG, PA3482); S-adenosylmethionine synthase (metK, PA0546); Selenide, water dikinase (selD, PA1642); Sulfate adenylyltransferase subunit 1 (cysN, PA4442); Sulfate adenylyltransferase subunit 2 (cysD, PA4443); Thioredoxin reductase (trxB, PA2616)

## Metabolites
2-Aminoacrylic acid; 5-Methyltetrahydrofolic acid; 5-Methyltetrahydropteroyltri-L-glutamic acid; ADP; Acetic acid; Adenosine monophosphate; Adenosine phosphosulfate; Adenosine triphosphate; Adenylylselenate; Ammonia; Hydrogen ion; Hydrogen selenide; Hydrogen sulfide; L-Alanine; L-Cystathionine; L-Cysteine; L-Homocysteine; L-Methionine; NADP; NADPH; O-Acetylserine; Phosphate; Phosphoadenosine phosphosulfate; Phosphoroselenoic acid; Pyrophosphate; Pyruvic acid; S-Adenosylmethionine; Se-Methylselenocysteine; Selenate; Selenite; Selenocystathionine; Selenocysteine; Selenohomocysteine; Succinic acid; Sulfate; Tetrahydrofolic acid; Tetrahydropteroyltri-L-glutamic acid; Thioredoxin; Water; gamma-Glutamyl-Se-methylselenocysteine